Clk2 (MGI:MGI:1098669)
Organism: Mus musculus
Type: Gene Ontology causal activity model

Annotated activities:
- Clk2 acts causally upstream of or within obsolete response to organic substance [direct assay: PMID 18400104]
- Clk2 acts causally upstream of or within response to retinoic acid (occurs in stem cell; occurs in embryo) [direct assay: PMID 18400104]
- Clk2 acts causally upstream of or within protein autophosphorylation [direct assay: PMID 9307018]
- Clk2 acts causally upstream of or within peptidyl-tyrosine phosphorylation [direct assay: PMID 9307018]
- Clk2 has protein tyrosine kinase activity [direct assay: PMID 9307018]
Other statements:
- Clk2 (located in nucleus) [direct assay: PMID 9307018]